A logical model


Species
- Spitz: symbol Spi; levels 0-2; fixed. The primary DER activating ligand is SPI (Spitz). SPI is responsible for DER activation in most tissues. SPI is produced as an inactive membrane precursor and is ubiquitously expressed. The active secreted form of Spitz is produced by tightly regulated cleavage of the membrane-bound precursor.Even when expressed at high levels, the precursor form is inactive. The spatial and temporal pattern of DER activation thus depends on the regulated processing of SPI. SPI precursor is normally retained in the endoplasmic reticulum, before trafficking from the endoplasmic reticulum to the Golgi compartmen
- Vein: levels 0-1. VN (Vein) is a secreted ligand with relatively weak activation capacity, used in tissues where low activation levels are required. Vein is expressed in a highly dynamic pattern in the embryo and larval imaginal discs (Golembo et al., 1999; Reich et al., 2002; Shiloh et al., 2003). Analysis of vein loss-of-function phenotypes reveals two different modes of activity. Vein functioning independently of Spi. For example, in the embryo, the migrating muscle fibers approach the ectodermal muscle attachment (EMA) cells, produce Vein, and activate DER on the EMA cells. Vein functions in synergy with SP
- SHC-adaptor protein: symbol Shc; levels 0-1; fixed. SHC is required for DER signalling in the eye, wing, and ovary. In the absence of SHC protein, DER signalling is only partially reduced. shc is widely expressed throughout the embryo and specifically binds to DER (Lai et al., 1995; Luschnig, 2000).
- Argos: symbol Aos; levels 0-1; fixed. AOS (Argos ) is a secreted protein containing an EGF-like domain (Freeman et al., 1992), which inhibits DER stimulation by activating ligands such as SPI (Schweitzer et al 1995; Wasserman and Freeman, 1998). AOS is induced in response to DER signalling in the cells receiving high levels of DER activation, and plays a major role in restricting the activation range of the activating ligands (Golembo et al., 1996; Queenan et al., 1997). AOS is secreted and reaches several cell rows away from the site of production. It maintains a steady-state level of signalling such that the cells receiving maxi
- Cable: symbol Cbl; levels 0-1; fixed. CBL is an E3 ligase that recognizes the activated, endocytosed DER and induces its ubiquitination and degradation. CBL may also enhance the endocytosis of DER, following ligand binding. Although CBL is broadly expressed, it only modulates DER signalling in the follicle cells, which receive the Gurken (another ligand) signal from the oocyte. In cbl mutant cells, DER is hyper-activated, leading to the repression of genes such as pipe (Pai et al., 2000; Gur et al., 2004).
- Kekkon: symbol Kek; levels 0-1; fixed. KEK (Kekkon) is a transmembrane inhibitory protein that binds DER extracellular domain and attenuates receptor dimerization (Ghiglione et al., 1999; Shiloh et al., 2003). AOS and KEK, are expressed in exactly the same pattern (Sawamoto et al., 1994; Musacchio and Perrimon, 1996).
- Der or Torpedo or Ellipse: symbol Der; levels 0-2. DER (Drosophila Epidermal growth factor Receptor homolog), has been shown to fulfill multiple roles during development. In the embryo, it plays a role in the establishment of ventral ectodermal fates and differentiation of the midline glial cells (Raz and Shilo, 1991, 1992), Malpighian tubule development (Baumann and Skaer, 1993), germ-band retraction, and head development (Schejter and Shilo, 1989; Clifford and Schiipbach 1990). During imaginal disc development, DER was shown to be essential for the proliferation of disc cells (Clifford and Schfpbach, 1990), vein and bristle formation in the
- Downstream of receptor kinase: symbol Drk; levels 0-2. DRK is an adaptor molecule. Drk recruits the guanine nucleotide exchange factor SOS to catalyze the exchange of GDP bound to RAS for GTP, thereby creating active RAS (Cabrita et al., 2003; Yan et al., 2009).
- Son of sevenless: symbol Sos; levels 0-2. SOS (Son of sevenless) activates RAS. Upon ligand binding, DER auto-phosphorylates and recruit adaptor molecules, such as DRK, which in turn recruits SOS to the signalling complex (Cabrita et al., 2003; Han et al., 2009).
- raspberry: symbol Ras; levels 0-2. Raspberry (RAS) functions downstream of DER to establish follicular cell fate during oogenesis (Schnorr et al., 1996; Golembo et al., 1996; Schnepp et al., 1996). RAS is a molecular switch, cycling between an inactive GDP-bound and active GTP-bound form. RAS is activated by upstream receptor tyrosine kinases (RTKs) upon ligand binding following the recruitment of SOS by DRK. RAS promotes the activation of RAF (Pole hole), DSOR1 and eventually of RL (Cabrita et al., 2003; Yan et al., 2009).
- small wing or PLCgamma: symbol PLCg; levels 0-1. PLCg (enzyme Phospholipase C) plays a crucial, inhibitory role in the transduction of DER signalling (Thackeray et al., 1998; Salzer et al., 2010).
- GTPase-activating protein 1: symbol Gap1; levels 0-1. GAP proteins stimulate the hydrolysis of GTP bound to RAS, thereby converting RAS into the GDP-bound, inactive state (Bourne et al., 1991). By recruiting GAP1 and/or blocking the ability of DRK to bind to its positive effectors, Sprouty prevents the formation of functional signalling complexes associated with the cytoplasmic domain of receptor tyrosine kinases (Casci et al., 1999).
- Sprouty: symbol Sty; levels 0-1; fixed. STY (Sprouty) exerts its inhibitory effect on receptor tyrosine kinase (RTK) signalling by intercepting essential elements of the RAS/MAPK cascade through diverse mechanisms (Kim and Bar-Sagi, 2004). STY is an intracellular protein, associated with the inner surface of the plasma membrane. It acts downstream of DER, but upstream of RAS and RAF, by recruiting GAP1 and blocking the ability of DRK to bind to its positive effectors. An intriguing aspect of the inhibitory function of Sty is that its expression depends on pathway activity, implying a negative feedback loop. (Casci et al., 1999; Reic
- pole hole ou MAPKKK: symbol Raf; levels 0-2. RAF is a critical effector of the RAS. The phosphorylation and activation of RAF by RAS occurs in the presence of the scaffold protein KSR (Kinase suppressor of RAS).
- connector enhancer of ksr: symbol Cnk; levels 0-1; fixed. CNK (Connector Enhancer of KSR) is required upstream of RAF (Therrien et al., 1998) for the control various processes, including cell proliferation/survival, differentiation and migration (Therrien et al., 1998; Baonza et al., 2000; Cabernard and Affolter, 2005).CNK directly associates with the kinase domain of RAF via a short amino-acid sequence, called the RAF- interacting motif (RIM), and modulates RAF activity according to the EGF signalling status (Douziech et al., 2003; Laberge et al., 2005). When there is no signalling, the binding of CNK to RAF is inhibited by a second motif adjacent t
- Src oncogene at 42A: symbol Src42; levels 0-1; fixed. Src42 interacts with CNK and contribute to RAF activation (Simon et al., 1985; Takahashi et al., 1996, Laberge et al., 2005).
- Kinase suppressor of Ras: symbol Ksr; levels 0-1; fixed. KSR (Kinase suppressor of RAS) facilitates the phosphorylation of DSOR1 and RL by RAF, and thereby enhance RL activity, which can target both nuclear and non-nuclear substrates.
- Downstream of raf1 or Mek or MAPKK: symbol Dsor1; levels 0-2. Dsor1 is known to phosphorylate RL. Phosphorylated RL can then enter in the nucleus.
- Rolled or MAPK: symbol Rl; levels 0-2. Rolled (RL) is essential to the proper functioning of the RAS signalling pathway. After phosphorylation by DSOR1 and translocation in the nucleus, RL phosphorylates PNT, enabling it to activate pathway target genes.
- Moleskin ou Importin-7: symbol Msk; levels 0-1; fixed. Moleskin (Msk) is a member of the importin superfamily of nuclear importers, which can bind directly to the nuclear pore complex (Gorlich et al., 1997; Jakel et al., 1999). Msk physically binds Drosophila RL (Lorenzen et al., 2001).
- Pointed: symbol Pnt; levels 0-2. The pnt locus encodes two distinct protein isoforms: PntP1 and PntP2, here represented by a single component (PNT). The pnt gene is a nuclear target of the signalling cascade acting downstream of RL (Rolled). Both isoforms act as effectors of the Ras/MAP kinase pathway in multiple developmental contexts (e.g. eye, neural cells and the midline glial cells). (Klambt et al., 1993; Brunner et al., 1994; O'Neill et al., 1994; Roignant et al., 2006; Yogev et al., 2008; Salzer et al., 2010).
- Anterior Open: symbol Aop; levels 0-1. Anterior open (Aop) inhibits RTK targets genes. Direct phosphorylation of the transcriptional co-repressor AOP by RL leads to its export from the nucleus and subsequent ubiquitin-mediated protein degradation (Rebay and Rubin, 1995).
- Capicua: symbol Cic; levels 0-1. Capicua (CIC) has been conserved widely during evolution (from C. elegans to humans). Several experimental studies suggest that CIC interacts with GRO through the formation of a protein complex. This CIC/GRO complex acts as a repressor of RTKs pathway (EGF and TOR pathway). It functions by repressing EGF targets. When phosphorylated by RL, CIC/GRO repression capacity is weakened.
- Grochou: symbol Gro; levels 0-1. groucho is a neurogenic gene and member of the Enhancer of split complex (E[spl]-C). During Drosophila development, GRO is ubiquitously expressed. In RTKs signalling, it has a repressor activity and functions in combination with CIC. However, the phosphorylation of GRO in response to EGF activation weakens its repressor capacity.
- target genes: symbol Targets; levels 0-1. The EGF pathway is involved in the development of the mesoderm, the specification of muscle, epithelial cell adhesion, in ventral epidermis development. The pathway is also implicated in the development of the wing.

Logical rules
- Vein: level 1 if Spi >= 1 and Der >= 1; otherwise 0
   inputs: Spitz (activates), Der or Torpedo or Ellipse (activates)
- Der or Torpedo or Ellipse: level 1 if Spi = 0 and Vein = 1 and Shc = 1 and Aos = 0 and Cbl = 0 and Kek = 0 or Spi = 1 and Shc = 1 and Aos = 0 and Cbl = 0 and Kek = 0 or Spi = 2 and Shc = 1 and Aos = 0 and Cbl = 0 and Kek = 1 or Spi = 2 and Shc = 1 and Aos = 0 and Cbl = 1 or Spi = 2 and Shc = 1 and Aos = 1; level 2 if Spi = 2 and Shc = 1 and Aos = 0 and Cbl = 0 and Kek = 0; otherwise 0
   inputs: Spitz (activates), Vein (activates), SHC-adaptor protein (activates), Argos (inhibits), Cable (inhibits), Kekkon (inhibits)
- Downstream of receptor kinase: level 1 if Der = 1; level 2 if Der = 2; otherwise 0
   inputs: Der or Torpedo or Ellipse (activates)
- Son of sevenless: level 1 if Drk = 1; level 2 if Drk = 2; otherwise 0
   inputs: Downstream of receptor kinase (activates)
- raspberry: level 1 if Sos = 1 and Gap1 = 0 or Sos = 1 and Gap1 = 1 and Sty = 0 or Sos = 2 and Gap1 = 1 and Sty = 1; level 2 if Sos = 2 and Gap1 = 0 or Sos = 2 and Gap1 = 1 and Sty = 0; otherwise 0
   inputs: Son of sevenless (activates), GTPase-activating protein 1 (inhibits), Sprouty (inhibits)
- small wing or PLCgamma: level 1 if Der >= 1; otherwise 0
   inputs: Der or Torpedo or Ellipse (activates)
- GTPase-activating protein 1: level 1 if PLCg = 1; otherwise 0
   inputs: small wing or PLCgamma (activates)
- pole hole ou MAPKKK: level 1 if Ras = 1 and Cnk = 1 and Src42 = 1 and Ksr = 1; level 2 if Ras = 2 and Cnk = 1 and Src42 = 1 and Ksr = 1; otherwise 0
   inputs: raspberry (activates), connector enhancer of ksr (activates), Src oncogene at 42A (activates), Kinase suppressor of Ras (activates)
- Downstream of raf1 or Mek or MAPKK: level 1 if Raf = 1; level 2 if Raf = 2; otherwise 0
   inputs: pole hole ou MAPKKK (activates)
- Rolled or MAPK: level 1 if Dsor1 = 1 and Msk = 1; level 2 if Dsor1 = 2 and Msk = 1; otherwise 0
   inputs: Downstream of raf1 or Mek or MAPKK (activates), Moleskin ou Importin-7 (activates)
- Pointed: level 1 if Rl = 1; level 2 if Rl = 2; otherwise 0
   inputs: Rolled or MAPK (activates)
- Anterior Open: level 1 if Rl = 0; otherwise 0
   inputs: Rolled or MAPK (inhibits)
- Capicua: level 1 if Rl = 0; otherwise 0
   inputs: Rolled or MAPK (inhibits)
- Grochou: level 1 if Rl = 0; otherwise 0
   inputs: Rolled or MAPK (inhibits)
- target genes: level 1 if Pnt >= 1 and Aop = 0 and Cic = 0 or Pnt >= 1 and Aop = 0 and Cic = 1 and Gro = 0; otherwise 0
   inputs: Pointed (activates), Anterior Open (inhibits), Capicua (inhibits), Grochou (inhibits)

This is source.multivalued (SBML model, repository sybila/biodivine-boolean-models).



Four activating ligands, Spitz, Keren, Gurken and Vein have been identified for drosophila EGF receptors, called DER. Spitz (SPI) is the major ligand and is involved in most situations where the pathway is activated. Keren plays a minor, redundant role, while Gurken is used exclusively during oogenesis. These ligands are produced as inactive transmembrane precursors, which are retained in the endoplasmic reticulum and needed to processed by the chaperone protein Star. Processed ligands are directed into another compartment where they encounter Rhomboid (RHO) serine proteases, which cleave the ligand precursors within the transmembrane domain to release the active, secreted ligand form. RHO also cleaves and inactivates Star, attenuating the level of cleaved ligand that is produced. The fourth ligand, Vein, is produced as a secreted molecule, which is a weaker activating ligand used either to enhance signalling by other ligands or in specific situations such as muscle patterning. Binding of ligands to DER leads to dimerization and triggering of the canonical DRK/SOS/RAS/RAF/DSOR1/Rolled pathway. DRK(SH2-domain-containing protein) recruits SOS (Son of sevenless, a guanine nucleotide exchange factor) to catalyze the exchange of RAS bound GDP for GTP exchange, thereby activating RAS. RAS then promotes the activation of RAF, leading to DSOR1 activation, and eventually to Rolled (RL) activation. RL inactivates transcriptional co-repressors, such as Aop, and activates transcription factors, such as Pointed (PNT) (O'Neill et al., 1994; Brunner et al., 1994). The transcriptional activator PNT is a the major effector of the pathway. The protein Anterior open (AOP) is a constitutive repressor, which competes for PNT binding sites and can be removed from the nucleus and degraded upon phosphorylation by MAP kinases. AOS (Argos), STY (Sprouty) and KEK (Kekkon) are inducible repressive elements involved in negative feedbacks. AOS is a secreted molecule, which sequesters the ligand SPI (Spitz). STY acts downstream of DER, but upstream of RAS and RAF, by recruiting GAP1 and blocking the ability of DRK to bind to its positive effector. KEK is a transmembrane protein forming a non-functional heterodimer with the receptor. Constitutively expressed, CBL (E3 ligase) modulates DER signalling by recognizing activated, internalized receptor molecules and inducing their ubiquitination and degradation. CBL may also enhance the endocytosis of DER, following ligand binding. Modulation of DER signalling by CBL has been reported only in the follicle cells, which receive the Gurken signal from the oocyte (Levkowitz et al., 1999; Yokouchi et al., 1999; Waterman et al., 2000; Pai et al., 2000). Our logical model represents a cell receiving different combinations of ligands binding (SPI or Vein or both) and express/receive different levels of inhibitory inputs (Aos, Sty, Cbl, Kek). The signalling pathway is characterized by no signalling, medium or high signalling process designed by multi-valued nodes. We consider five main wild-type cellular situations: i. Cells secreting ligands but lacking Der activation (inhibition of Der), leading to no signalling. ii. Cells receiving medium signal with SPI expressed at level 1 and/or Vein expressed also at level 1, leading to medium signalling. iii. Cells receiving SPI at level of expression 1 (and/or Vein expressed at level 1) and in presence of an inhibitor (e.g. STY, AOS, or KEK), leading to no signalling. iv. Cells receiving SPI at level of expression 2 in the absence of inhibitors, leading to high signalling. v. Cells receiving SPI at level of expression 2 (and/or Vein expressed at level 1) in presence of an inhibitor (e.g. STY, AOS, or KEK,...), leading only to medium signalling.